N-benzyladriamycin-14-valerate
Rattus norvegicus, Comparative Toxicogenomics Database, MeSH C046808

Interactions in context:
- N-benzyladriamycin-14-valerate inhibits the reaction [Doxorubicin results in increased expression of NOS2 protein] (PMID 20668052)
- N-benzyladriamycin-14-valerate inhibits the reaction [Doxorubicin results in increased phosphorylation of PLN protein] (PMID 20668052)
